Protoporphyrin-IX biosynthesis in Salmonella arizonae (strain ATCC BAA-731 / CDC346-86 / RSK2980)

Class: Porphyrin-containing compound metabolism

Sub-pathway: 5-aminolevulinate from L-glutamyl-tRNA(Glu)
Step 1 of 2: Glutamyl-tRNA reductase, gene hemA (SARI_01176), UniProt A9MPA0, EC 1.2.1.70
  (S)-4-amino-5-oxopentanoate + tRNA(Glu) + NADP(+) = L-glutamyl-tRNA(Glu) + NADPH + H(+) [RHEA:12344]
  Function: Catalyzes the NADPH-dependent reduction of glutamyl-tRNA(Glu) to glutamate 1-semialdehyde (GSA).
  Evidence for the pathway: by sequence model
Step 2 of 2: Glutamate-1-semialdehyde 2,1-aminomutase, gene hemL (SARI_02802), UniProt A9MPK7, EC 5.4.3.8
  (S)-4-amino-5-oxopentanoate = 5-aminolevulinate [RHEA:14265]
  Cofactors: pyridoxal 5'-phosphate
  Location: Cytoplasm
  Evidence for the pathway: by sequence model

Sub-pathway: coproporphyrinogen-III from 5-aminolevulinate
Step 2 of 4: Porphobilinogen deaminase, gene hemC (SARI_03714), UniProt A9MJ10, EC 2.5.1.61
  4 porphobilinogen + H2O = hydroxymethylbilane + 4 NH4(+) [RHEA:13185]
  Cofactors: dipyrromethane
  Function: Tetrapolymerization of the monopyrrole PBG into the hydroxymethylbilane pre-uroporphyrinogen in several discrete steps.
  Evidence for the pathway: by sequence model
Step 4 of 4: Uroporphyrinogen decarboxylase, gene hemE (SARI_03490), UniProt A9MHD2, EC 4.1.1.37
  uroporphyrinogen III + 4 H(+) = coproporphyrinogen III + 4 CO2 [RHEA:19865]
  Location: Cytoplasm
  Function: Catalyzes the decarboxylation of four acetate groups of uroporphyrinogen-III to yield coproporphyrinogen-III.
  Evidence for the pathway: by sequence model

Sub-pathway: protoporphyrinogen-IX from coproporphyrinogen-III (O2 route)
Step 1 of 1: Oxygen-dependent coproporphyrinogen-III oxidase, gene hemF (SARI_00431), UniProt A9MID0, EC 1.3.3.3
  coproporphyrinogen III + O2 + 2 H(+) = protoporphyrinogen IX + 2 CO2 + 2 H2O [RHEA:18257]
  Cofactors: a divalent metal cation
  Location: Cytoplasm
  Evidence for the pathway: by sequence model
